Type: protein
Organism: Homo sapiens

Curated causal relations that act on it:
1. PRKD1 (Serine/threonine-protein kinase D1) down-regulates the activity of [this protein] by phosphorylation at Ser258 (GEVQRRLsPPECLNA), Ser277 (GVLRRAKsKNGGRSL).
  Evidence (PMID 31492751; Homo sapiens): Mechanistically, we observed that PKD phosphorylates AP2beta at Ser 258 and Ser 277 and suppresses its nuclear accumulation. Using ChIP analyses, here we found that PKD knockdown in HUVECs increases binding of AP2beta to the VEGFR-2 promoter.
  Evidence (PMID 31492751; Homo sapiens): Mechanistically, we observed that PKD phosphorylates AP2β at Ser-258 and Ser-277 and suppresses its nuclear accumulation. Using ChIP analyses, here we found that PKD knockdown in HUVECs increases binding of AP2beta to the VEGFR-2 promoter.

Regulated entity: TFAP2B
Identifier: Q92481
Protein name: Transcription factor AP-2-beta